Pathway figure: Early Development of Cardiac Fibrosis in Young Old-Father Offspring
Paper: Early Development of Cardiac Fibrosis in Young Old-Father Offspring. A. Ismail, et al. Oxid Med Cell Longev. 2022;2022:8770136. PMC9526616, F7
Automatic matches of the figure's words to Homo sapiens gene names (unchecked): TCF21, TBX18, WT1
Automatic matches of the figure's words to Mus musculus gene names (unchecked): Tcf21, Tbx18, Wt1

Caption: Effect of older paternal age at conception on the exacerbation of cardiac remodeling and development of myocardial fibrosis in the young rat progeny, through activation of the TGF-β signaling pathway, particularly in the case of chronic circulatory stress. The early development of cardiac remodeling associated with paternal age in the young progeny appears to be transmitted intergenerationally. Clinically, the early onset of heart failure in young hypertensive offspring may be correlated with advanced paternal age during conception.
